MNXR197627: 2-hydroxyflavanone C-glucosyltransferase

Reaction: UDP + 1-(3,4-dihydroxyphenyl)-3-(3-C-glucosyl-2,4,6-trihydroxyphenyl)propane-1,3-dione + H(+) = UDP-alpha-D-glucose + 1-(3,4-dihydroxyphenyl)-3-(2,4,6-trihydroxyphenyl)propane-1,3-dione
Mass and charge balanced.
Compounds:
- UDP (MNXM1102128; chebi:58223), C9H11N2O12P2, charge -3, SMILES O=C1C=CN([C@@H]2O[C@H](COP(=O)([O-])OP(=O)([O-])[O-])[C@@H](O)[C@H]2O)C(=O)N1
- 1-(3,4-dihydroxyphenyl)-3-(3-C-glucosyl-2,4,6-trihydroxyphenyl)propane-1,3-dione (MNXM1364791; metacycM:6C-Glc-2-hydroxyeriodictyol), C21H21O12, charge -1, SMILES O=C(CC(=O)C1=C(O)C=C([O-])C([C@@H]2O[C@H](CO)[C@@H](O)[C@H](O)[C@H]2O)=C1O)C1=CC=C(O)C(O)=C1
- H(+) (MNXM1; mnx:PROTON), H, charge 1, SMILES [H+]
- UDP-alpha-D-glucose (MNXM1364019; chebi:58885), C15H22N2O17P2, charge -2, SMILES O=C1C=CN([C@@H]2O[C@H](COP(=O)([O-])OP(=O)([O-])O[C@H]3O[C@H](CO)[C@@H](O)[C@H](O)[C@H]3O)[C@@H](O)[C@H]2O)C(=O)N1
- 1-(3,4-dihydroxyphenyl)-3-(2,4,6-trihydroxyphenyl)propane-1,3-dione (MNXM1364777; metacycM:CPD-15077), C15H11O7, charge -1, SMILES O=C(CC(=O)C1=C(O)C=C([O-])C=C1O)C1=CC=C(O)C(O)=C1
EC numbers: 2.4.1.360 (2-hydroxyflavanone C-glucosyltransferase)

The same reaction in each source database:
- MetaCyc RXN-14079: UDP-alpha-D-glucose + 1-(3,4-dihydroxyphenyl)-3-(2,4,6-trihydroxyphenyl)propane-1,3-dione => 1-(3,4-dihydroxyphenyl)-3-(3-C-glucosyl-2,4,6-trihydroxyphenyl)propane-1,3-dione + UDP + H+
